GUSBP3 (Homo sapiens): relations recorded in Comparative Toxicogenomics Database

GUSBP3 is affected by 4,4'-sulfonyldiphenol [PMID 30616060]; Lactic Acid [PMID 30851411]; N,N-diethyl-m-toluamide [PMID 28991164]; cadmium atom [PMID 24376830]; entinostat [PMID 27188386]; fipronil [PMID 28991164]; methotrexate [PMID 24449571]; silicon dioxide [PMID 23806026]; valproic acid [PMID 24383497, 27188386, 28001369].